EC 2.7.1.74: deoxycytidine kinase (BRENDA) (part 3 of 7)

Hubeek, I.; Peters, G.J.; Broekhuizen, A.J.F.; Talianidis, I.; Schouten van Meeteren, A.Y.N.; van Wering, E.R.; Gibson, B.; Creutzig, U.; Kaspers, G.J.L. Immunocytochemical detection of deoxycytidine kinase in pediatric malignancies in relation to in vitro cytarabine sensitivity (2004), Nucleosides Nucleotides Nucleic Acids, 23, 1351-1356.
Organisms: Homo sapiens
Natural substrates and products: ATP + 2'-deoxycytidine -> ADP + 2'-deoxycytidine 5'-phosphate; ATP + cytarabine -> ADP + cytarabine 5'-phosphate (drug against acute myeloid and lymphoblastic leukemia); resistance of cells to cytarabine is caused by dCK enzyme deficiency
Substrates and products: ATP + cytarabine -> ADP + cytarabine 5'-phosphate (i.e. 1-beta-D-arabinofuranosylcytosine)
Cofactors: ATP
Metals and ions: Mg2+
Specific activity: MTT assay method
Source tissue: brain tumor cell (low enzyme expression level); high enzyme expression level in case of acute myeloid leukemia and acute lymphoblastic leukemia, sensitivity of cell types to cytarabine, overview; retinoblastoma cell
Temperature optimum: 37 °C (assay at)
Names used: dCK

Al-Madhoun, A.S.; Eriksson, S.; Wang, Z.X.; Naimi, E.; Knaus, E.E.; Wiebe, L.I. Phosphorylation of isocarbostyril- and difluorophenyl-nucleoside thymidine mimics by the human deoxynucleoside kinases (2004), Nucleosides Nucleotides Nucleic Acids, 23, 1865-1874.
Organisms: Homo sapiens
Natural substrates and products: ATP + 2'-deoxycytidine -> ADP + 2'-deoxycytidine 5'-phosphate
Substrates and products: ATP + 1-(2-deoxy-beta-D-ribofuranosyl)-isocarbostyril -> ADP + ? (poor substrate, 1.4% of the activity with 2'-deoxycytidine); ATP + 2,5-difluoro-4-[1-(2-deoxy-beta-L-ribofuranosyl)]-aniline -> ADP + ? (nucleoside mimic, 14.6% of the activity with 2'-deoxycytidine); no activity with several difluorophenyl nucleoside analogues and with 1-(2-deoxy-beta-D-ribofuranosyl)-7-iodoisocarbostyril, overview
Cofactors: ATP
Metals and ions: Mg2+
KM: 0.001 mM for 2'-deoxycytidine (pH 7.6, 37°C, recombinant enzyme); 0.0013 mM for 2,5-difluoro-4-[1-(2-deoxy-beta-L-ribofuranosyl)]-aniline (pH 7.6, 37°C, recombinant enzyme)
kcat: 0.02 s-1 for 2,5-difluoro-4-[1-(2-deoxy-beta-L-ribofuranosyl)]-aniline (pH 7.6, 37°C, recombinant enzyme); 0.11 s-1 for 2'-deoxycytidine (pH 7.6, 37°C, recombinant enzyme)
Specific activity: catalytic efficiencies of the purified recombinant enzyme
Localisation: cytosol
pH optimum: 7.6 (assay at)
Temperature optimum: 37 °C (assay at)
Names used: dCK

Van Rompay, A.R.; Johansson, M.; Karlsson, A. Substrate specificity and phosphorylation of antiviral and anticancer nucleoside analogues by human deoxyribonucleoside kinases and ribonucleoside kinases (2003), Pharmacol. Ther., 100, 119-139.
Organisms: Homo sapiens
Protein: DCK (P27707)
Natural substrates and products: ATP + 2'-deoxyadenosine -> ADP + 2'-deoxyadenosine 5'-phosphate; ATP + 2'-deoxycytidine -> ADP + 2'-deoxycytidine 5'-phosphate; ATP + 2'-deoxyguanosine -> ADP + 2'-deoxyguanosine 5'-phosphate; de novo synthesis and salvage of ribonucleotides and deoxyribonucleotides, metabolism overview, enzyme is active and medically important in anticancer and antiviral therapy due to high phosphorylation activity of prodrugs, overview; UTP + 2'-deoxyadenosine -> UDP + 2'-deoxyadenosine 5'-phosphate; UTP + 2'-deoxycytidine -> UDP + 2'-deoxycytidine 5'-phosphate; UTP + 2'-deoxyguanosine -> UDP + 2'-deoxyguanosine 5'-phosphate
Substrates and products: enzyme can utilizes several phosphate donors, with preference for UTP; UTP + 1-beta-D-arabinofuranosylcytosine -> UDP + 1-beta-D-arabinofuranosylcytosine 5'-phosphate (i.e. cytarabine); UTP + 2',2'-difluorodeoxycytidine -> UDP + 2',2'-difluorodeoxycytidine 5'-phosphate (i.e. gemcitabine); UTP + 2',3'-dideoxycytidine -> UDP + 2',3'-dideoxycytidine 5'-phosphate; UTP + 2'-deoxy-3'-thiacytidine -> UDP + 2'-deoxy-3'-thiacytidine 5'-phosphate; UTP + 2-chloro-2'-deoxyadenosine -> UDP + 2-chloro-2'-deoxyadenosine 5'-phosphate (i.e. cladribine); UTP + 2-fluoro-9-beta-D-arabinofuranosyladenine -> UDP + 2-fluoro-9-beta-D-arabinofuranosyladenine 5'-phosphate (i.e. fludarabine); UTP + 9-beta-D-arabinofuranosylguanine -> UDP + 9-beta-D-arabinofuranosylguanine 5'-phosphate (i.e. nelarabine)
Cofactors: ATP; UTP (preferred, in vivo important phoaphate donor)
Metals and ions: Mg2+
Localisation: cytosol (native enzyme); the enzyme possesses a nuclear import signal sequence
Source tissue: bone marrow; brain; liver (high enzyme content in fetal liver, very low content in adult liver); enzyme expression throughout the cell cycle, tissue-specific expression; skeletal muscle; thymus
Cloning: genetic organization, located on chromosome 4q13.3-4q21.1, expression as GFP-fusion protein with location in the nucleus
Application: medicine (enzyme is active and important in anticancer and antiviral therapy due to high phosphorylation activity of prodrugs, overview)
Names used: dCK

Zhang, Y.; Secrist, J.A.; Ealick, S.E. The structure of human deoxycytidine kinase in complex with clofarabine reveals key interactions for prodrug activation (2006), Acta Crystallogr. Sect. D, 62, 133-139.
Organisms: Homo sapiens
Protein: DCK (P27707)
Natural substrates and products: NTP + 2'-deoxyadenosine -> NDP + 2'-deoxyadenosine 5'-phosphate; NTP + 2'-deoxycytidine -> NDP + 2'-deoxycytidine 5'-phosphate (more effective substrate than 2'-deoxyadenosine and 2'-deoxyguanosine); NTP + 2'-deoxyguanosine -> NDP + 2'-deoxyguanosine 5'-phosphate; NTP + 2-chloro-9-(2-deoxy-2-fluoro-beta-D-arabinofuranosyl)-9H-purin-6-amine -> NDP + 2-chloro-9-(2-deoxy-2-fluoro-beta-D-arabinofuranosyl)-9H-purin-6-amine 5'-phosphate (i.e. clofarabine, rate-limiting step in the activation of the prodrug, precursor of an effective chemotherapeutic agent for leukemias and other haematological malignancies)
Subunits: dimer (crystal structure analysis)
Crystal structure: hanging drop vapour diffusion method, in complex with 2-chloro-9-(2-deoxy-2-fluoro-beta-D-arabinofuranosyl)-9H-purin-6-amine and ADP
Cloning: expressed as His-tag fusion protein in Escherichia coli BL21(DE3)
Purification: recombinant protein using His-tag
Names used: dCK

Fyrberg, A.; Albertioni, F.; Lotfi, K. Cell cycle effect on the activity of deoxynucleoside analogue metabolising enzymes (2007), Biochem. Biophys. Res. Commun., 357, 847-853.
Organisms: Homo sapiens
Natural substrates and products: enzyme of the salvage pathway for deoxyribonucleotide synthesis, which provides resting cells with deoxynucleotides for DNA repair and mitochondrial DNA synthesis, important enzyme for the phosphorylation/activation of deoxynucleoside analogues, which are cytotoxic towards both replicating and indolent malignancies
Substrates and products: ATP + 2'-deoxycytidine -> ADP + 2'-deoxycytidine 5'-phosphate
Source tissue: CCRF-CEM cell (enzyme activity increases up to 3fold when cells start to proliferate); HL60 cell (enzyme activity increases up to 3fold when cells start to proliferate); K-562 cell; MOLT-4 cell (enzyme activity increases up to 3fold when cells start to proliferate)
Names used: dCK

Van den Neste, E.; Smal, C.; Cardoen, S.; Delacauw, A.; Frankard, J.; Ferrant, A.; Van den Berghe, G.; Bontemps, F. Activation of deoxycytidine kinase by UV-C-irradiation in chronic lymphocytic leukemia B-lymphocytes (2003), Biochem. Pharmacol., 65, 573-580.
Organisms: Homo sapiens
Protein: B-CLL patients
Natural substrates and products: ATP + 2'-deoxycytidine -> ADP + 2'-deoxycytidine 5'-phosphate (involved in nucleotide synthesis, involved in DNA repair)
Substrates and products: ATP + 2'-deoxycytidine -> ADP + 2'-deoxycytidine 5'-phosphate
Cofactors: ATP
Activators (+): 2-chloro-2'-deoxyadenosine; aphidicolin; etoposide; 2- to 3-fold activation of enzyme by UV-C light irradiation
Inhibitors (-): suramin (no effect in unirradiated cells, complete abolishment of UV-C light induced activation)
Source tissue: blood (mononuclear cells used for experiments); EHEB cell
Post-translational modification: a posttranslational modification is suggested to be responsible for the UV-C light irradiation induced activation of the enzyme activity
Names used: dCK

Smal, C.; Cardoen, S.; Betrand, L.; Delacauw, A.; Ferrant, A.; Van den Berghe, G.; Van den Neste, E.; Bontemps, F. Activation of deoxycytidine kinase by protein kinase inhibitors and okadaic acid in leukemic cells (2003), Biochem. Pharmacol., 69, 95-103.
Organisms: Homo sapiens
Natural substrates and products: ATP + 2'-deoxyadenosine -> ADP + 2'-deoxyadenosine 5'-phosphate (rate-limiting reaction in the salvage of deoxyribonucleosides, supplying cells with deoxyribonucleotides for DNA replicative and repair synthesis); ATP + 2'-deoxycytidine -> ADP + 2'-deoxycytidine 5'-phosphate (rate-limiting reaction in the salvage of deoxyribonucleosides, supplying cells with deoxyribonucleotides for DNA replicative and repair synthesis); key enzyme in the deoxynucleoside salvage pathway and in the activation of numerous nucleoside analogues used in cancer and antiviral chemotherapy; NTP + 2-chloro-2'-deoxyadenosine -> NDP + 2-chloro-2'-deoxyadenosine 5'-phosphate (i.e. cladribine, activation of the pharmaceutically relevant substrate which is commonly used in the treatment of lymphoproliferative malignancies); NTP + 9-beta-D-arabinosyl 2-fluoroadenine -> NDP + 9-beta-D-arabinosyl 2-fluoroadenine 5'-phosphate (activation of the pharmaceutically relevant substrate which is commonly used in the treatment of lymphoproliferative malignancies); UTP + 2',3'-dideoxycytidine -> UDP + 2',3'-dideoxycytidine 5'-phosphate (i.e. zalcitabine, activation of the pharmaceutically relevant substrate which is used for the treatment of HIV infections); UTP + 2'-deoxy-3'-thiacytidine -> UDP + 2'-deoxy-3'-thiacytidine 5'-phosphate (i.e. lamivudine, activation of the pharmaceutically relevant substrate which is used for the treatment of HIV infections); UTP + 2'-deoxyadenosine -> UDP + 2'-deoxyadenosine 5'-phosphate (rate-limiting reaction in the salvage of deoxyribonucleosides, supplying cells with deoxyribonucleotides for DNA replicative and repair synthesis); UTP + 2'-deoxycytidine -> UDP + 2'-deoxycytidine 5'-phosphate (rate-limiting reaction in the salvage of deoxyribonucleosides, supplying cells with deoxyribonucleotides for DNA replicative and repair synthesis)
Substrates and products: ATP + 2'-deoxycytidine -> ADP + 2'-deoxycytidine 5'-phosphate
Cofactors: ATP; UTP
Activators (+): 2-chloro-2'-deoxyadenosine; AG-490; daidzein; genistein; okadaic acid; PD-98059
Inhibitors (-): H-7 (reduces the enzyme activation caused by the addition of 2-chloro-2-deoxyadenosine); protein phosphatase lambda; staurosporine (reduces the enzyme activation caused by the addition of 2-chloro-2-deoxyadenosine)
Source tissue: CCRF-CEM cell; EHEB cell
Post-translational modification: phosphoprotein (phosphorylation of the enzyme involved in the regulation of enzyme activity)
Names used: dCK

Mani, R.S.; Usova, E.V.; Cass, C.E.; Eriksson, S. Fluorescence energy transfer studies of human deoxycytidine kinase: role of cysteine 185 in the conformational changes that occur upon substrate binding (2006), Biochemistry, 45, 3534-3541.
Organisms: Homo sapiens
Protein: DCK (P27707)
Natural substrates and products: phosphorylates both pyrimidine and purine deoxynucleosides, including numerous nucleoside analogue anticancer and antiviral prodrugs
Substrates and products: ATP + 2'-deoxyadenosine -> ADP + 2'-deoxyadenosine 5'-phosphate; ATP + 2'-deoxycytidine -> ADP + 2'-deoxycytidine 5'-phosphate
KM: 0.011 mM for UTP (wild type enzyme with 2'-deoxycytidine as phosphate acceptor, pH 7.6); 0.017 mM for UTP (C185A mutant enzyme with 2'-deoxycytidine as phosphate acceptor, pH 7.6); 0.019 mM for ATP (wild type enzyme with 2'-deoxycytidine as phosphate acceptor, pH 7.6); 0.02 mM for UTP (C185A mutant enzyme with 2'-deoxyadenosine as phosphate acceptor, pH 7.6); 0.025 mM for ATP (C185A mutant enzyme with 2'-deoxycytidine as phosphate acceptor, pH 7.6); 0.04 mM for UTP (wild type enzyme with 2'-deoxyadenosine as phosphate acceptor, pH 7.6); 0.087 mM for ATP (C185A mutant enzyme with 2'-deoxyadenosine as phosphate acceptor, pH 7.6); 0.097 mM for ATP (wild type enzyme with 2'-deoxyadenosine as phosphate acceptor, pH 7.6)
Variants: C146A (very low activity); C185A (lower efficiency with dCyd as the substrate with ATP und UTP, nearly 2-fold higher efficiency than wild-type dCK with dAdo as substrate and UTP as the phosphate donor)
Cloning: native and mutant proteins expressed as His-tag fusion proteins in Escherichia coli BL21(DE3)pLysS
Purification: recombinant enzymes using His-tag
Names used: dCK

Godsey, M.H.; Ort, S.; Sabini, E.; Konrad, M.; Lavie, A. Structural basis for the preference of UTP over ATP in human deoxycytidine kinase: Illuminating the role of main-chain reorganization (2006), Biochemistry, 45, 452-461.
Organisms: Homo sapiens
Protein: DCK (P27707)
Natural substrates and products: NTP + 1-beta-D-arabinofuranosylcytosine -> NDP + 1-beta-D-arabinofuranosylcytosine 5'-phosphate (antineoplastic agent); NTP + 2',3'-dideoxycytidine -> NDP + 2',3'-dideoxycytidine 5'-phosphate (antiviral agent); NTP + 2'-deoxy-3'-thiacytidine -> NDP + 2'-deoxy-3'-thiacytidine 5'-phosphate (antiviral agent); NTP + 2'-deoxyadenosine -> NDP + 2'-deoxyadenosine 5'-phosphate (rate-limiting reaction in the salvage of deoxyribonucleosides); NTP + 2'-deoxycytidine -> NDP + 2'-deoxycytidine 5'-phosphate (rate-limiting reaction in the salvage of deoxyribonucleosides); NTP + 2'-deoxyguanosine -> NDP + 2'-deoxyguanosine 5'-phosphate (rate-limiting reaction in the salvage of deoxyribonucleosides); NTP + 2-chloro-2'-deoxyadenosine -> NDP + 2-chloro-2'-deoxyadenosine 5'-phosphate (i.e. cladribine, antineoplastic agent)
Cofactors: ATP; UTP (preferred phosphoryl group donor)
KM: 0.001 mM for 2'-deoxycytidine (less than 0.001 mM, residues 65-79 deletion mutant with UTP as cosubstrate); 0.001 mM for 2'-deoxycytidine (less than 0.001 mM, wild type enzyme with ATP as cosubstrate); 0.001 mM for 2'-deoxycytidine (less than 0.001 mM, wild type enzyme with UTP as cosubstrate); 0.0014 mM for 2'-deoxycytidine (residues 65-79 deletion mutant with ATP as cosubstrate); 0.0015 mM for UTP (residues 65-79 deletion mutant with 2'-deoxycytidine as cosubstrate); 0.0023 mM for UTP (wild type enzyme deletion mutant with 2'-deoxycytidine as cosubstrate); 0.0029 mM for ATP (residues 65-79 deletion mutant with 2'-deoxycytidine as cosubstrate); 0.003 mM for 1-beta-D-arabinofuranosylcytosine (residues 65-79 deletion mutant with UTP as cosubstrate); 0.003 mM for 1-beta-D-arabinofuranosylcytosine (wild type enzyme with UTP as cosubstrate); 0.0035 mM for ATP (wild type enzyme with 2'-deoxycytidine as cosubstrate); 0.0047 mM for UTP (residues 65-79 deletion mutant with 1-beta-D-arabinofuranosylcytosine as cosubstrate); 0.007 mM for 1-beta-D-arabinofuranosylcytosine (wild type enzyme with ATP as cosubstrate); 0.01 mM for UTP (wild type enzyme deletion mutant with 1-beta-D-arabinofuranosylcytosine as cosubstrate); 0.013 mM for 1-beta-D-arabinofuranosylcytosine (residues 65-79 deletion mutant with ATP as cosubstrate); 0.013 mM for 2'-deoxyadenosine (wild type enzyme with UTP as cosubstrate); 0.021 mM for 2'-deoxyguanosine (wild type enzyme with UTP as cosubstrate); 0.053 mM for ATP (residues 65-79 deletion mutant with 1-beta-D-arabinofuranosylcytosine as cosubstrate); 0.053 mM for 2'-deoxyadenosine (residues 65-79 deletion mutant with UTP as cosubstrate); 0.087 mM for 2'-deoxyguanosine (residues 65-79 deletion mutant with UTP as cosubstrate); 0.093 mM for ATP (wild type enzyme with 1-beta-D-arabinofuranosylcytosine as cosubstrate); 0.1 mM for 2'-deoxyadenosine (wild type enzyme with ATP as cosubstrate); 0.231 mM for 2'-deoxyguanosine (wild type enzyme with ATP as cosubstrate); 0.415 mM for 2'-deoxyadenosine (residues 65-79 deletion mutant with ATP as cosubstrate); 0.474 mM for 2'-deoxyguanosine (residues 65-79 deletion mutant with ATP as cosubstrate)
kcat: 0.028 s-1 for ATP (wild type enzyme with 2'-deoxycytidine as cosubstrate); 0.031 s-1 for UTP (wild type enzyme deletion mutant with 2'-deoxycytidine as cosubstrate); 0.033 s-1 for 2'-deoxycytidine (less than 0.001 mM, wild type enzyme with ATP as cosubstrate); 0.039 s-1 for ATP (residues 65-79 deletion mutant with 2'-deoxycytidine as cosubstrate); 0.041 s-1 for UTP (residues 65-79 deletion mutant with 2'-deoxycytidine as cosubstrate); 0.044 s-1 for 2'-deoxycytidine (less than 0.001 mM, wild type enzyme with UTP as cosubstrate); 0.049 s-1 for 2'-deoxycytidine (residues 65-79 deletion mutant with ATP as cosubstrate); 0.075 s-1 for UTP (residues 65-79 deletion mutant with 1-beta-D-arabinofuranosylcytosine as cosubstrate); 0.088 s-1 for 2'-deoxycytidine (less than 0.001 mM, residues 65-79 deletion mutant with UTP as cosubstrate); 0.093 s-1 for UTP (wild type enzyme deletion mutant with 1-beta-D-arabinofuranosylcytosine as cosubstrate); 0.15 s-1 for 1-beta-D-arabinofuranosylcytosine (residues 65-79 deletion mutant with UTP as cosubstrate); 0.17 s-1 for 1-beta-D-arabinofuranosylcytosine (wild type enzyme with UTP as cosubstrate); 0.3 s-1 for 1-beta-D-arabinofuranosylcytosine (wild type enzyme with ATP as cosubstrate); 0.31 s-1 for 2'-deoxyadenosine (residues 65-79 deletion mutant with UTP as cosubstrate); 0.32 s-1 for 2'-deoxyguanosine (residues 65-79 deletion mutant with UTP as cosubstrate); 0.33 s-1 for 2'-deoxyadenosine (wild type enzyme with UTP as cosubstrate); 0.33 s-1 for 2'-deoxyguanosine (wild type enzyme with UTP as cosubstrate); 0.36 s-1 for ATP (residues 65-79 deletion mutant with 1-beta-D-arabinofuranosylcytosine as cosubstrate); 0.4 s-1 for ATP (wild type enzyme with 1-beta-D-arabinofuranosylcytosine as cosubstrate); 0.41 s-1 for 1-beta-D-arabinofuranosylcytosine (residues 65-79 deletion mutant with ATP as cosubstrate); 1.7 s-1 for 2'-deoxyadenosine (wild type enzyme with ATP as cosubstrate); 2.2 s-1 for 2'-deoxyguanosine (residues 65-79 deletion mutant with ATP as cosubstrate); 2.6 s-1 for 2'-deoxyguanosine (wild type enzyme with ATP as cosubstrate); 2.8 s-1 for 2'-deoxyadenosine (residues 65-79 deletion mutant with ATP as cosubstrate)
Variants: DEL65-79 (construction of an enzyme variant lacking a flexible insert (residues 65-79) but having similar catalytic properties as the wild type)
Subunits: dimer (2 * 30500, calculated from the deduced amino acid sequence, crystal structure analysis)
Molecular weight: 30500 Da (2 * 30500, calculated from the deduced amino acid sequence, crystal structure analysis)
Crystal structure: hanging drop vapour diffusion method, in complex with deoxycytidine (dC) and UDP, and in the presence of deoxycytidine but the absence of UDP or ADP
Cloning: expressed of engineered protein as His-tag fusion protein in Escherichia coli
Purification: recombinant protein using His-tag
Names used: dCK

Pauwels, B.; Korst, A.E.; Pattyn, G.G.; Lambrechts, H.A.; Kamphuis, J.A.; De Pooter, C.M.; Peters, G.J.; Lardon, F.; Vermorken, J.B. The relation between deoxycytidine kinase activity and the radiosensitising effect of gemcitabine in eight different human tumour cell lines (2006), BMC Cancer, 6, 142.
Organisms: Homo sapiens
Natural substrates and products: NTP + 2',2'-difluorodeoxycytidine -> NDP + 2',2'-difluorodeoxycytidine 5'-phosphate (i.e. gemcitabine, rate limiting enzyme in the activation of the pharmaceutically relevant substrate which is commonly used in the treatment of tumors)
Substrates and products: NTP + 2-chloro-2'-deoxyadenosine -> NDP + 2-chloro-2'-deoxyadenosine 5'-phosphate
Source tissue: A-549 cell; CAL-27 cell (lowest specific activity among the cell lines used); ECV304 cell (highest specific activity among the cell lines used); FaDu cell; H292 cell; HT-29 cell; MCF-7 cell; PANC-1 cell
Names used: dCK

Bierau, J.; van Gennip, A.H.; Leen, R.; Meinsma, R.; Caron, H.N.; van Kuilenburg, A.B. Cyclopentenyl cytosine-induced activation of deoxycytidine kinase increases gemcitabine anabolism and cytotoxicity in neuroblastoma (2006), Cancer Chemother. Pharmacol., 57, 105-113.
Organisms: Homo sapiens
Natural substrates and products: NTP + 2',2'-difluorodeoxycytidine -> NDP + 2',2'-difluorodeoxycytidine 5'-phosphate (i.e. gemcitabine, rate limiting enzyme in the activation of the pharmaceutically relevant substrate which is commonly used in the treatment of solid malignant tumors)
Activators (+): enzyme protein level increases when cells are incubated with cyclopentenyl cytosine
Source tissue: SK-N-BE(2) cell; SK-N-SH cell
Names used: dCK

Smal, C.; Van Den Neste, E.; Maerevoet, M.; Poire, X.; Theate, I.; Bontemps, F. Positive regulation of deoxycytidine kinase activity by phosphorylation of Ser-74 in B-cell chronic lymphocytic leukemia lymphocytes (2007), Cancer Lett., 253, 68-73.
Organisms: Homo sapiens
Protein: patients with B-cell chronic lymphocytic leukaemia
Natural substrates and products: NTP + 2-chloro-2'-deoxyadenosine -> NDP + 2-chloro-2'-deoxyadenosine 5'-phosphate (phosphorylation of chemotherapeutically important nucleoside analogues); NTP + 9-beta-D-arabinosyl-2-fluoroadenine -> NDP + 9-beta-D-arabinosyl-2-fluoroadenine 5'-phosphate (phosphorylation of chemotherapeutically important nucleoside analogues)
Substrates and products: ATP + 2'-deoxycytidine -> ADP + 2'-deoxy-CMP
Cofactors: ATP
Metals and ions: Mg2+ (in complex with ATP)
Activators (+): 2-chloro-2'-deoxyadenosine (increases activity by increasing phosphorylation of Ser74); aphidicolin (increases activity by increasing phosphorylation of Ser74); etoposide (increases activity by increasing phosphorylation of Ser74); genistein (increases activity by increasing phosphorylation of Ser74); UV-C irradiation increases activity by increasing phosphorylation of Ser74
Source tissue: B-CLL cell; blood; lymphocyte (B-cell chronic lymphocytic leukaemia lymphocyte)
Post-translational modification: phosphoprotein (regulation of activity by phosphorylation of Ser-74); phosphoprotein (interindividual variability in deoxycytidine kinase activity is related to its phosphorylation level on residue Ser74)
Cloning: expressed in HEK 293T cells
Application: analysis (deoxycytidine kinase from B-cell chronic lymphocytic leukaemia lymphocytes can be detected by use of anti-phospho-ser74 antibodies); medicine (interindividual variability in deoxycytidine kinase activity is related to its phosphorylation level on residue Ser74)
Names used: dCK

Sebastiani, V.; Ricci, F.; Rubio-Viqueira, B.; Rubio-Viquiera, B.; Kulesza, P.; Yeo, C.J.; Hidalgo, M.; Klein, A.; Laheru, D.; Iacobuzio-Donahue, C.A. Immunohistochemical and genetic evaluation of deoxycytidine kinase in pancreatic cancer: relationship to molecular mechanisms of gemcitabine resistance and survival (2006), Clin. Cancer Res., 12, 2492-2497.
Organisms: Homo sapiens
Protein: patients suffering from pancreatic cancer, survival of patients is found to be correlated to the detected enzyme level
Natural substrates and products: NTP + 2',2'-difluorodeoxycytidine -> NDP + 2',2'-difluorodeoxycytidine 5'-phosphate (i.e. gemcitabine, rate limiting enzyme in the activation of the pharmaceutically relevant substrate which is commonly used in the treatment of solid malignant tumors)
Localisation: cytoplasm
Source tissue: AsPC-1 cell; BxPC3 cell; CAPAN-1 cell; CAPAN-2 cell; CFPAC cell; HS578 cell; HS766T cell; MiaPaCa-2 cell; PANC-1 cell; pancreas (pancreatic cancer tissue, enzyme detected in 40 out of 44 patient samples)
Names used: dCK

Smal, C.; Vertommen, D.; Bertrand, L.; Ntamashimikiro, S.; Rider, M.H.; Van Den Neste, E.; Bontemps, F. Identification of in vivo phosphorylation sites on human deoxycytidine kinase. Role of Ser-74 in the control of enzyme activity (2006), J. Biol. Chem., 281, 4887-4893.
Organisms: Homo sapiens
Protein: DCK (P27707)
Natural substrates and products: ATP + 2'-deoxyadenosine -> ADP + 2'-deoxyadenosine 5'-phosphate (rate-limiting reaction in the salvage of deoxyribonucleosides); ATP + 2'-deoxycytidine -> ADP + 2'-deoxycytidine 5'-phosphate (rate-limiting reaction in the salvage of deoxyribonucleosides); ATP + 2'-deoxyguanosine -> ADP + 2'-deoxyguanosine 5'-phosphate (rate-limiting reaction in the salvage of deoxyribonucleosides); catalyzes the rate-limiting step of the deoxyribonucleoside salvage pathway, key role in the activation of numerous nucleoside analogues used in anti-cancer and antiviral chemotherapy; NTP + 1-beta-D-arabinosylcytosine -> NDP + 1-beta-D-arabinosylcytosine 5'-phosphate (i.e. cytaribine, activation of the pharmaceutically relevant substrate which is commonly used in the treatment of lymphoproliferative malignancies); NTP + 2',2'-difluorodeoxycytidine -> NDP + 2',2'-difluorodeoxycytidine 5'-phosphate (i.e. gemcitabine, activation of the pharmaceutically relevant substrate which is commonly used in the treatment of solid malignant tumors); NTP + 2',3'-dideoxycytidine -> NDP + 2',3'-dideoxycytidine 5'-phosphate (i.e. zalcitabine, activation of the pharmaceutically relevant substrate which is used in the treatment of HIV infections); NTP + 2'-deoxy-3'-thiacytidine -> NDP + 2'-deoxy-3'-thiacytidine 5'-phosphate (i.e. lamivudine, activation of the pharmaceutically relevant substrate which is used in the treatment of HIV infections); NTP + 2-chloro-2'-deoxyadenosine -> NDP + 2-chloro-2'-deoxyadenosine 5'-phosphate (i.e. cladribine, activation of the pharmaceutically relevant substrate which is commonly used in the treatment of lymphoproliferative malignancies); NTP + 9-beta-D-arabinosyl 2-fluoroadenine -> NDP + 9-beta-D-arabinosyl 2-fluoroadenine 5'-phosphate (i.e. fludarabine, activation of the pharmaceutically relevant substrate which is commonly used in the treatment of lymphoproliferative malignancies); UTP + 2'-deoxyadenosine -> UDP + 2'-deoxyadenosine 5'-phosphate (rate-limiting reaction in the salvage of deoxyribonucleosides); UTP + 2'-deoxycytidine -> UDP + 2'-deoxycytidine 5'-phosphate (rate-limiting reaction in the salvage of deoxyribonucleosides); UTP + 2'-deoxyguanosine -> UDP + 2'-deoxyguanosine 5'-phosphate (rate-limiting reaction in the salvage of deoxyribonucleosides)
Substrates and products: ATP + 2'-deoxycytidine -> ADP + 2'-deoxycytidine 5'-phosphate
Inhibitors (-): lambda protein phosphatase
KM: 0.00016 mM for 2'-deoxycytidine (with ATP as cosubstrate)
Source tissue: CCRF-CEM cell; leukemia cell; lymphoid cell
Post-translational modification: phosphoprotein (at least four residues phosphorylated, Thr-3, Ser-11, Ser-15, and Ser-74, Ser-74 phosphorylation level important for enzyme activity)
Variants: S11A (no significant effect on activity); S11E (no significant effect on activity); S15A (no significant effect on activity); S15E (no significant effect on activity); S74A (mutation markedly decreases activity); S74E (mutation does not significantly modify dCK activity); T3A (no significant effect on activity); T3E (no significant effect on activity)
Subunits: dimer (2 * 34000, SDS-PAGE, native mass by gel filtration)
Molecular weight: 34000 Da (2 * 34000, SDS-PAGE, native mass by gel filtration); 68000 Da (gel filtration)
Cloning: expressed as His-tag fusion protein in HEK293T cells
Purification: recombinant protein using His-tag
Names used: dCK

Lamba, J.K.; Crews, K.; Pounds, S.; Schuetz, E.; Gresham, J.; Gandhi, V.; Plunkett, W.; Rubnitz, J.; Ribeiro, R. Pharmacogenetics of deoxycytidine kinase: Identification and characterization of novel genetic variants (2007), J. Pharmacol. Exp. Ther., 323, 935-945.
Organisms: Homo sapiens
Protein: DCK (P27707) (differences in mRNA levels in African and European individuals detected)
Natural substrates and products: NTP + 1-beta-D-arabinofuranosylcytosine -> NDP + 1-beta-D-arabinofuranosylcytosine 5'-phosphate (i.e. cytarabine, rate limiting enzyme in the activation of the prodrug)
Substrates and products: ATP + 2-chloro-2'-deoxyadenosine -> ADP + 2-chloro-2'-deoxyadenosine 5'-phosphate (i.e. cladribine)
Metals and ions: Mg2+ (in complex with ATP)
KM: 0.004 mM for 2-chloro-2'-deoxyadenosine (A119G mutant enzyme, 37°C, pH 7.4); 0.004 mM for 2-chloro-2'-deoxyadenosine (P122S mutant enzyme, 37°C, pH 7.4); 0.006 mM for 2-chloro-2'-deoxyadenosine (wild type enzyme, 37°C, pH 7.4); 0.009 mM for 2-chloro-2'-deoxyadenosine (I24V mutant enzyme, 37°C, pH 7.4)
Source tissue: B-lymphoblastoid cell line; lymphoblast
Variants: A119G (naturally occurring mutation, 66% of activity of the wild type protein); A119G (genetic polymorphism, 66% of wild-type activity, decrease in Km value); I24V (naturally occurring mutation, 85% of activity of the wild type protein); I24V (genetic polymorphism, 85% of wild-type activity); sequencing of gene from European and African individuals reveals 64 genetic polymorphisms. In general, African ancestry subjects show higher mRNA expression compared with subjects with European ancestry. In both groups, single nucleotide polymorphism 35708 C>T of a 3'-untranslated region is significanlty associated with lower mRNA expression and with lower blast 1-beta-D-arabinofuranosylcytosine 5'-triphosphate levels in acute myeloid leukemia patients; P122S (naturally occurring mutation, 43% of activity of the wild type protein); P122S (genetic polymorphism, 43% of wild-type activity, decrease in Km value)
Cloning: native and mutant proteins expressed in Escherichia coli BL21 star
Application: medicine (sequencing of gene from European and African individuals reveals 64 genetic polymorphisms. In general, African ancestry subjects show higher mRNA expression compared with subjects with European ancestry. In both groups, single nucleotide polymorphism 35708 C>T of a 3'-untranslated region is significantly associated with lower mRNA expression and with lower blast 1-beta-D-arabinofuranosylcytosine 5'-triphosphate levels in acute myeloid leukemia patients)
Names used: dCK

Sabini, E.; Hazra, S.; Konrad, M.; Burley, S.K.; Lavie, A. Structural basis for activation of the therapeutic L-nucleoside analogs 3TC and troxacitabine by human deoxycytidine kinase (2007), Nucleic Acids Res., 35, 186-192.
Organisms: Homo sapiens
Protein: DCK (P27707)
Natural substrates and products: dCK is able to phosphorylate both D- and L-nucleosides and nucleoside analogs; NTP + (-)-beta-2',3'-dideoxy-3'-thiacytidine -> NDP + (-)-beta-2',3'-dideoxy-3'-thiacytidine 5'-phosphate (activation of the clinically relevant substrate); NTP + troxacitabine -> ? (activation of the clinically relevant substrate)
Substrates and products: ATP + (-)-beta-2',3'-dideoxy-3'-thiacytidine -> ADP + (-)-beta-2',3'-dideoxy-3'-thiacytidine 5'-phosphate; ATP + (-)-beta-2',3'-dideoxy-3'-thiacytidine -> ADP + (-)-beta-2',3'-dideoxy-3'-thiacytidine 5'-phosphate (i.e. lamivudine); ATP + D-2'-deoxycytidine -> ADP + D-2'-deoxycytidine 5'-phosphate; ATP + L-2'-deoxycytidine -> ADP + L-2'-deoxycytidine 5'-phosphate; ATP + troxacitabine -> ADP + troxacitabine 5'-phosphate; UTP + (-)-beta-2',3'-dideoxy-3'-thiacytidine -> UDP + (-)-beta-2',3'-dideoxy-3'-thiacytidine 5'-phosphate; UTP + D-2'-deoxycytidine -> UDP + D-2'-deoxycytidine 5'-phosphate; UTP + L-2'-deoxycytidine -> UDP + L-2'-deoxycytidine 5'-phosphate; UTP + troxacitabine -> UDP + troxacitabine 5'-phosphate
Cofactors: ATP; UTP
Metals and ions: Mg2+ (in complex with ATP or UTP)
KM: 0.003 mM for (-)-beta-2',3'-dideoxy-3'-thiacytidine (wild type enzyme with ATP as phosphate donor, 37°C, pH 7.5); 0.0034 mM for ATP (cosubstrate (-)-beta-2',3'-dideoxy-3'-thiacytidine, wild-type, 37°C, pH 7.5); 0.008 mM for (-)-beta-2',3'-dideoxy-3'-thiacytidine (C9S/C45S/C59S/C146S mutant enzyme with ATP as phosphate donor, 37°C, pH 7.5); 0.008 mM for (-)-beta-2',3'-dideoxy-3'-thiacytidine (wild type enzyme with UTP as phosphate donor, 37°C, pH 7.5); 0.008 mM for UTP (cosubstrate (-)-beta-2',3'-dideoxy-3'-thiacytidine, wild-type, 37°C, pH 7.5); 0.0084 mM for ATP (cosubstrate (-)-beta-2',3'-dideoxy-3'-thiacytidine, mutant C9S/C45S/C59S/C146S, 37°C, pH 7.5); 0.0106 mM for UTP (cosubstrate troxacitabine, wild-type, 37°C, pH 7.5); 0.011 mM for troxacitabine (wild type enzyme with UTP as phosphate donor, 37°C, pH 7.5); 0.013 mM for troxacitabine (wild type enzyme with ATP as phosphate donor, 37°C, pH 7.5); 0.0132 mM for ATP (cosubstrate troxacitabine, wild-type, 37°C, pH 7.5); 0.0149 mM for UTP (cosubstrate (-)-beta-2',3'-dideoxy-3'-thiacytidine, mutant C9S/C45S/C59S/C146S, 37°C, pH 7.5); 0.015 mM for (-)-beta-2',3'-dideoxy-3'-thiacytidine (C9S/C45S/C59S/C146S mutant enzyme with UTP as phosphate donor, 37°C, pH 7.5); 0.0568 mM for ATP (cosubstrate troxacitabine, mutant C9S/C45S/C59S/C146S, 37°C, pH 7.5); 0.057 mM for troxacitabine (C9S/C45S/C59S/C146S mutant enzyme with ATP as phosphate donor, 37°C, pH 7.5); 0.0578 mM for UTP (cosubstrate troxacitabine, mutant C9S/C45S/C59S/C146S, 37°C, pH 7.5); 0.058 mM for troxacitabine (C9S/C45S/C59S/C146Smutant enzyme with UTP as phosphate donor, 37°C, pH 7.5)
kcat: 0.01 s-1 for UTP (cosubstrate L-2'-deoxycytidine, wild-type, 37°C, pH 7.5); 0.012 s-1 for ATP (cosubstrate L-2'-deoxycytidine, wild-type, 37°C, pH 7.5); 0.028 s-1 for (-)-beta-2',3'-dideoxy-3'-thiacytidine (C9S/C45S/C59S/C146S mutant enzyme with ATP as phosphate donor, 37°C, pH 7.5); 0.028 s-1 for ATP (cosubstrate (-)-beta-2',3'-dideoxy-3'-thiacytidine, mutant C9S/C45S/C59S/C146S, 37°C, pH 7.5); 0.03 s-1 for (-)-beta-2',3'-dideoxy-3'-thiacytidine (wild type enzyme with ATP as phosphate donor, 37°C, pH 7.5); 0.03 s-1 for ATP (cosubstrate (-)-beta-2',3'-dideoxy-3'-thiacytidine, wild-type, 37°C, pH 7.5); 0.033 s-1 for ATP (cosubstrate D-2'-deoxycytidine, wild-type, 37°C, pH 7.5); 0.036 s-1 for ATP (cosubstrate L-2'-deoxycytidine, mutant C9S/C45S/C59S/C146S, 37°C, pH 7.5); 0.042 s-1 for UTP (cosubstrate L-2'-deoxycytidine, mutant C9S/C45S/C59S/C146S, 37°C, pH 7.5); 0.049 s-1 for UTP (cosubstrate D-2'-deoxycytidine, wild-type, 37°C, pH 7.5); 0.072 s-1 for (-)-beta-2',3'-dideoxy-3'-thiacytidine (C9S/C45S/C59S/C146S mutant enzyme with UTP as phosphate donor, 37°C, pH 7.5); 0.072 s-1 for UTP (cosubstrate (-)-beta-2',3'-dideoxy-3'-thiacytidine, mutant C9S/C45S/C59S/C146S, 37°C, pH 7.5); 0.095 s-1 for troxacitabine (wild type enzyme with ATP as phosphate donor, 37°C, pH 7.5); 0.095 s-1 for ATP (cosubstrate troxacitabine, wild-type, 37°C, pH 7.5); 0.102 s-1 for (-)-beta-2',3'-dideoxy-3'-thiacytidine (wild type enzyme with UTP as phosphate donor, 37°C, pH 7.5); 0.102 s-1 for UTP (cosubstrate (-)-beta-2',3'-dideoxy-3'-thiacytidine, wild-type, 37°C, pH 7.5); 0.173 s-1 for ATP (cosubstrate D-2'-deoxycytidine, mutant C9S/C45S/C59S/C146S, 37°C, pH 7.5); 0.179 s-1 for troxacitabine (wild type enzyme with UTP as phosphate donor, 37°C, pH 7.5); 0.179 s-1 for UTP (cosubstrate troxacitabine, wild-type, 37°C, pH 7.5); 0.192 s-1 for troxacitabine (C9S/C45S/C59S/C146S mutant enzyme with ATP as phosphate donor, 37°C, pH 7.5); 0.192 s-1 for ATP (cosubstrate troxacitabine, mutant C9S/C45S/C59S/C146S, 37°C, pH 7.5); 0.217 s-1 for UTP (cosubstrate D-2'-deoxycytidine, mutant C9S/C45S/C59S/C146S, 37°C, pH 7.5); 0.524 s-1 for troxacitabine (C9S/C45S/C59S/C146S mutant enzyme with UTP as phosphate donor, 37°C, pH 7.5); 0.524 s-1 for UTP (cosubstrate troxacitabine, mutant C9S/C45S/C59S/C146S, 37°C, pH 7.5)
Variants: C9S/C45S/C59S/C146S (engineered protein has a significantly improved crystallization behaviour compared with the wild type protein); C9S/C45S/C59S/C146S (mutation of the four surface-exposed Cys residues, constructued for crystallization. Mutant displays moderate kinetic differences in the catalytic efficiency when compared with wild-type)
Crystal structure: hanging drop vapour diffusion method, mutant enzyme crystallized in complex with its substrates (-)-beta-2,3-dideoxy-3-thiacytidine and troxacitabine; mutant C9S/C45S/C59S/C146S in complex with L-nucleosides (-)-beta-2',3'-dideoxy-3'-thiacytidine and troxacitabine. The nucleoside binding-site tolerates substrates with different chiral configurations by maintaining virtually all of the protein-ligand interactions responsible for productive substrate positioning. The pseudo-symmetry of nucleosides and nucleoside analogs in combination with their conformational flexibility allows the L- and D-enantiomeric forms to adopt similar shapes when bound to the enzyme
Cloning: mutant protein expressed in Escherichia coli
Purification: recombinant protein from Escherichia coli
Names used: dCK